UDP-N-acetyl-alpha-D-glucosamine biosynthesis in Shouchella clausii (strain KSM-K16) (Alkalihalobacillus clausii)

Class: Nucleotide-sugar biosynthesis

Sub-pathway: N-acetyl-alpha-D-glucosamine 1-phosphate from alpha-D-glucosamine 6-phosphate (route II)
Step 2 of 2: Bifunctional protein GlmU, gene glmU (ABC0078), UniProt Q5WAD9, EC 2.7.7.23, 2.3.1.157
  alpha-D-glucosamine 1-phosphate + acetyl-CoA = N-acetyl-alpha-D-glucosamine 1-phosphate + CoA + H(+) [RHEA:13725]
  N-acetyl-alpha-D-glucosamine 1-phosphate + UTP + H(+) = UDP-N-acetyl-alpha-D-glucosamine + diphosphate [RHEA:13509]
  Cofactors: Mg(2+)
  Location: Cytoplasm
  Function: Catalyzes the last two sequential reactions in the de novo biosynthetic pathway for UDP-N-acetylglucosamine (UDP-GlcNAc). The C-terminal domain catalyzes the transfer of acetyl group from acetyl coenzyme A to glucosamine-1-phosphate (GlcN-1-P) to produce N-acetylglucosamine-1-phosphate (GlcNAc-1-P), which is converted into UDP-GlcNAc by the transfer of uridine 5-monophosphate (from uridine 5-triphosphate), a reaction catalyzed by the N-terminal domain.
  Evidence for the pathway: by sequence model

Sub-pathway: UDP-N-acetyl-alpha-D-glucosamine from N-acetyl-alpha-D-glucosamine 1-phosphate
Step 1 of 1: Bifunctional protein GlmU, gene glmU (ABC0078), UniProt Q5WAD9, EC 2.7.7.23, 2.3.1.157
  alpha-D-glucosamine 1-phosphate + acetyl-CoA = N-acetyl-alpha-D-glucosamine 1-phosphate + CoA + H(+) [RHEA:13725]
  N-acetyl-alpha-D-glucosamine 1-phosphate + UTP + H(+) = UDP-N-acetyl-alpha-D-glucosamine + diphosphate [RHEA:13509]
  Cofactors: Mg(2+)
  Location: Cytoplasm
  Function: Catalyzes the last two sequential reactions in the de novo biosynthetic pathway for UDP-N-acetylglucosamine (UDP-GlcNAc). The C-terminal domain catalyzes the transfer of acetyl group from acetyl coenzyme A to glucosamine-1-phosphate (GlcN-1-P) to produce N-acetylglucosamine-1-phosphate (GlcNAc-1-P), which is converted into UDP-GlcNAc by the transfer of uridine 5-monophosphate (from uridine 5-triphosphate), a reaction catalyzed by the N-terminal domain.
  Evidence for the pathway: by sequence model
